yeast-GEM: Glycerophospholipid metabolism (part 1 of 4)
Organism: Saccharomyces cerevisiae S288C
471 reactions and 32 genes.

reaction | equation | compartment | EC | gene rule | PMID
r_0368: ethanolamine kinase | ATP + ethanolamine => ADP + H+ + O-phosphoethanolamine | cytoplasm | 2.7.1.32, 2.7.1.82 | EKI1 or CKI1 | 9506987
r_0885: phosphoethanolamine cytidyltransferase | CTP + H+ + O-phosphoethanolamine => CDP-ethanolamine + diphosphate | cytoplasm | 2.7.7.14 | ECT1 | -
r_0491: glycerol-3-phosphate dehydrogenase (NAD) | dihydroxyacetone phosphate + H+ + NADH => glycerol 3-phosphate + NAD | cytoplasm | 1.1.1.8 | GPD1 or GPD2 | 8196651
r_0497: glycerophosphodiester phosphodiesterase (glycerophosphocholine) | H2O + sn-glycero-3-phosphocholine => choline + glycerol 3-phosphate + H+ | cytoplasm | 3.1.4.46 | GDE1 | 16141200
r_0273: choline kinase | ATP + choline => ADP + choline phosphate + H+ | cytoplasm | 2.7.1.32 | CKI1 | 10329685
r_0274: choline phosphate cytididyltransferase | choline phosphate + CTP + H+ => CDP-choline + diphosphate | cytoplasm | 2.7.7.15 | PCT1 | -
r_2324: acyl dhap reductase (16:0), ER membrane | H+ + NADPH + acylglycerone phosphate (16:0) => NADP(+) + 1-acyl-sn-glycerol 3-phosphate (16:0) | endoplasmic reticulum membrane | 1.1.1.101 | AYR1 | 22345606
r_2325: acyl dhap reductase (16:1), ER membrane | H+ + NADPH + acylglycerone phosphate (16:1) => NADP(+) + 1-acyl-sn-glycerol 3-phosphate (16:1) | endoplasmic reticulum membrane | 1.1.1.101 | AYR1 | 22345606
r_2326: acyl dhap reductase (18:0), ER membrane | H+ + NADPH + acylglycerone phosphate (18:0) => NADP(+) + 1-acyl-sn-glycerol 3-phosphate (18:0) | endoplasmic reticulum membrane | 1.1.1.101 | AYR1 | 22345606
r_2327: acyl dhap reductase (18:1), ER membrane | H+ + NADPH + acylglycerone phosphate (18:1) => NADP(+) + 1-acyl-sn-glycerol 3-phosphate (18:1) | endoplasmic reticulum membrane | 1.1.1.101 | AYR1 | 22345606
r_2328: acyl dhap reductase (16:0), lipid particle | H+ + acylglycerone phosphate (16:0) + NADPH => 1-acyl-sn-glycerol 3-phosphate (16:0) + NADP(+) | lipid particle | 1.1.1.101 | AYR1 | 22345606
r_2329: acyl dhap reductase (16:1), lipid particle | H+ + acylglycerone phosphate (16:1) + NADPH => 1-acyl-sn-glycerol 3-phosphate (16:1) + NADP(+) | lipid particle | 1.1.1.101 | AYR1 | 22345606
r_2330: acyl dhap reductase (18:0), lipid particle | H+ + acylglycerone phosphate (18:0) + NADPH => 1-acyl-sn-glycerol 3-phosphate (18:0) + NADP(+) | lipid particle | 1.1.1.101 | AYR1 | 22345606
r_2331: acyl dhap reductase (18:1), lipid particle | H+ + acylglycerone phosphate (18:1) + NADPH => 1-acyl-sn-glycerol 3-phosphate (18:1) + NADP(+) | lipid particle | 1.1.1.101 | AYR1 | 22345606
r_2440: CDP-diacylglycerol synthase (1-16:0, 2-16:1), mitochondrial membrane | phosphatidate (1-16:0, 2-16:1) + CTP + H+ <=> diphosphate + CDP-diacylglycerol (1-16:0, 2-16:1) | mitochondrial membrane | 2.7.7.41 | CDS1 | 22345606
r_2536: phosphatidylglycerolphosphate synthase (1-16:0, 2-16:1), mitochondrial membrane | CDP-diacylglycerol (1-16:0, 2-16:1) + glycerol 3-phosphate => CMP + 3-(3-sn-phosphatidyl)-sn-glycerol 1-phosphate (1-16:0, 2-16:1) | mitochondrial membrane | 2.7.8.5 | PGS1 | 22345606
r_2542: PGP phosphatase (1-16:0, 2-16:1), mitochondrial membrane | 3-(3-sn-phosphatidyl)-sn-glycerol 1-phosphate (1-16:0, 2-16:1) + H2O => 2 H+ + phosphatidylglycerol (1-16:0, 2-16:1) + phosphate | mitochondrial membrane | 3.1.3.27 | GEP4 | 22345606
r_2548: CL synthase (1-16:0, 2-16:1, 3-16:0, 4-16:1), mitochondrial membrane | CDP-diacylglycerol (1-16:0, 2-16:1) + phosphatidylglycerol (1-16:0, 2-16:1) => 2 H+ + CMP + cardiolipin (1-16:0, 2-16:1, 3-16:0, 4-16:1) | mitochondrial membrane | 2.7.8.41 | CRD1 | 22345606
r_2584: CL (1-16:0, 2-16:1, 3-16:0, 4-16:1) phospholipase (1-position), mitochondrial membrane | H2O + cardiolipin (1-16:0, 2-16:1, 3-16:0, 4-16:1) => H+ + monolysocardiolipin (2-16:1, 3-16:0, 4-16:1) + palmitate | mitochondrial membrane | 3.5.1.- | CLD1 | 22345606
r_2620: MLCL (2-16:1, 3-16:0, 4-16:1):PC (1-16:0, 2-16:1) acyltransferase, mitochondrial membrane | monolysocardiolipin (2-16:1, 3-16:0, 4-16:1) + phosphatidylcholine (1-16:0, 2-16:1) <=> cardiolipin (1-16:1, 2-16:1, 3-16:0, 4-16:1) + 1-acylglycerophosphocholine (16:0) | mitochondrial membrane | 2.3.1.23 | TAZ1 | 22345606
r_2605: CL (1-16:1, 2-16:1, 3-16:0, 4-16:1) phospholipase (3-position), mitochondrial membrane | H2O + cardiolipin (1-16:1, 2-16:1, 3-16:0, 4-16:1) => H+ + palmitate + monolysocardiolipin (1-16:1, 2-16:1, 4-16:1) | mitochondrial membrane | 3.5.1.- | CLD1 | 22345606
r_2732: MLCL (1-16:1, 2-16:1, 4-16:1):PC (1-16:0, 2-16:1) acyltransferase, mitochondrial membrane | monolysocardiolipin (1-16:1, 2-16:1, 4-16:1) + phosphatidylcholine (1-16:0, 2-16:1) <=> cardiolipin (1-16:1, 2-16:1, 3-16:1, 4-16:1) + 1-acylglycerophosphocholine (16:0) | mitochondrial membrane | 2.3.1.23 | TAZ1 | 22345606
r_2628: MLCL (2-16:1, 3-16:1, 4-16:1):PC (1-16:0, 2-16:1) acyltransferase, mitochondrial membrane | monolysocardiolipin (2-16:1, 3-16:1, 4-16:1) + phosphatidylcholine (1-16:0, 2-16:1) <=> cardiolipin (1-16:1, 2-16:1, 3-16:1, 4-16:1) + 1-acylglycerophosphocholine (16:0) | mitochondrial membrane | 2.3.1.23 | TAZ1 | 22345606
r_2629: MLCL (2-16:1, 3-16:1, 4-16:1):PC (1-16:1, 2-16:1) acyltransferase, mitochondrial membrane | monolysocardiolipin (2-16:1, 3-16:1, 4-16:1) + phosphatidylcholine (1-16:1, 2-16:1) <=> cardiolipin (1-16:1, 2-16:1, 3-16:1, 4-16:1) + 1-acylglycerophosphocholine (16:1) | mitochondrial membrane | 2.3.1.23 | TAZ1 | 22345606
r_2630: MLCL (2-16:1, 3-16:1, 4-16:1):PC (1-18:0, 2-16:1) acyltransferase, mitochondrial membrane | monolysocardiolipin (2-16:1, 3-16:1, 4-16:1) + phosphatidylcholine (1-18:0, 2-16:1) <=> cardiolipin (1-16:1, 2-16:1, 3-16:1, 4-16:1) + 1-acylglycerophosphocholine (18:0) | mitochondrial membrane | 2.3.1.23 | TAZ1 | 22345606
r_2631: MLCL (2-16:1, 3-16:1, 4-16:1):PC (1-18:1, 2-16:1) acyltransferase, mitochondrial membrane | monolysocardiolipin (2-16:1, 3-16:1, 4-16:1) + phosphatidylcholine (1-18:1, 2-16:1) <=> cardiolipin (1-16:1, 2-16:1, 3-16:1, 4-16:1) + 1-acylglycerophosphocholine (18:1) | mitochondrial membrane | 2.3.1.23 | TAZ1 | 22345606
r_2733: MLCL (1-16:1, 2-16:1, 4-16:1):PC (1-16:1, 2-16:1) acyltransferase, mitochondrial membrane | monolysocardiolipin (1-16:1, 2-16:1, 4-16:1) + phosphatidylcholine (1-16:1, 2-16:1) <=> cardiolipin (1-16:1, 2-16:1, 3-16:1, 4-16:1) + 1-acylglycerophosphocholine (16:1) | mitochondrial membrane | 2.3.1.23 | TAZ1 | 22345606
r_2734: MLCL (1-16:1, 2-16:1, 4-16:1):PC (1-18:0, 2-16:1) acyltransferase, mitochondrial membrane | monolysocardiolipin (1-16:1, 2-16:1, 4-16:1) + phosphatidylcholine (1-18:0, 2-16:1) <=> cardiolipin (1-16:1, 2-16:1, 3-16:1, 4-16:1) + 1-acylglycerophosphocholine (18:0) | mitochondrial membrane | 2.3.1.23 | TAZ1 | 22345606
r_2735: MLCL (1-16:1, 2-16:1, 4-16:1):PC (1-18:1, 2-16:1) acyltransferase, mitochondrial membrane | monolysocardiolipin (1-16:1, 2-16:1, 4-16:1) + phosphatidylcholine (1-18:1, 2-16:1) <=> cardiolipin (1-16:1, 2-16:1, 3-16:1, 4-16:1) + 1-acylglycerophosphocholine (18:1) | mitochondrial membrane | 2.3.1.23 | TAZ1 | 22345606
r_2623: MLCL (2-16:1, 3-16:0, 4-16:1):PC (1-18:1, 2-16:1) acyltransferase, mitochondrial membrane | monolysocardiolipin (2-16:1, 3-16:0, 4-16:1) + phosphatidylcholine (1-18:1, 2-16:1) <=> cardiolipin (1-16:1, 2-16:1, 3-16:0, 4-16:1) + 1-acylglycerophosphocholine (18:1) | mitochondrial membrane | 2.3.1.23 | TAZ1 | 22345606
r_2621: MLCL (2-16:1, 3-16:0, 4-16:1):PC (1-16:1, 2-16:1) acyltransferase, mitochondrial membrane | monolysocardiolipin (2-16:1, 3-16:0, 4-16:1) + phosphatidylcholine (1-16:1, 2-16:1) <=> cardiolipin (1-16:1, 2-16:1, 3-16:0, 4-16:1) + 1-acylglycerophosphocholine (16:1) | mitochondrial membrane | 2.3.1.23 | TAZ1 | 22345606
r_2622: MLCL (2-16:1, 3-16:0, 4-16:1):PC (1-18:0, 2-16:1) acyltransferase, mitochondrial membrane | monolysocardiolipin (2-16:1, 3-16:0, 4-16:1) + phosphatidylcholine (1-18:0, 2-16:1) <=> cardiolipin (1-16:1, 2-16:1, 3-16:0, 4-16:1) + 1-acylglycerophosphocholine (18:0) | mitochondrial membrane | 2.3.1.23 | TAZ1 | 22345606
r_2626: MLCL (2-16:1, 3-16:0, 4-16:1):PC (1-18:0, 2-18:1) acyltransferase, mitochondrial membrane | monolysocardiolipin (2-16:1, 3-16:0, 4-16:1) + phosphatidylcholine (1-18:0, 2-18:1) <=> cardiolipin (1-18:1, 2-16:1, 3-16:0, 4-16:1) + 1-acylglycerophosphocholine (18:0) | mitochondrial membrane | 2.3.1.23 | TAZ1 | 22345606
r_2611: CL (1-18:1, 2-16:1, 3-16:0, 4-16:1) phospholipase (3-position), mitochondrial membrane | H2O + cardiolipin (1-18:1, 2-16:1, 3-16:0, 4-16:1) => H+ + palmitate + monolysocardiolipin (1-18:1, 2-16:1, 4-16:1) | mitochondrial membrane | 3.5.1.- | CLD1 | 22345606
r_2764: MLCL (1-18:1, 2-16:1, 4-16:1):PC (1-16:0, 2-16:1) acyltransferase, mitochondrial membrane | monolysocardiolipin (1-18:1, 2-16:1, 4-16:1) + phosphatidylcholine (1-16:0, 2-16:1) <=> cardiolipin (1-18:1, 2-16:1, 3-16:1, 4-16:1) + 1-acylglycerophosphocholine (16:0) | mitochondrial membrane | 2.3.1.23 | TAZ1 | 22345606
r_2632: MLCL (2-16:1, 3-16:1, 4-16:1):PC (1-16:0, 2-18:1) acyltransferase, mitochondrial membrane | monolysocardiolipin (2-16:1, 3-16:1, 4-16:1) + phosphatidylcholine (1-16:0, 2-18:1) <=> cardiolipin (1-18:1, 2-16:1, 3-16:1, 4-16:1) + 1-acylglycerophosphocholine (16:0) | mitochondrial membrane | 2.3.1.23 | TAZ1 | 22345606
r_2633: MLCL (2-16:1, 3-16:1, 4-16:1):PC (1-16:1, 2-18:1) acyltransferase, mitochondrial membrane | monolysocardiolipin (2-16:1, 3-16:1, 4-16:1) + phosphatidylcholine (1-16:1, 2-18:1) <=> cardiolipin (1-18:1, 2-16:1, 3-16:1, 4-16:1) + 1-acylglycerophosphocholine (16:1) | mitochondrial membrane | 2.3.1.23 | TAZ1 | 22345606
r_2634: MLCL (2-16:1, 3-16:1, 4-16:1):PC (1-18:0, 2-18:1) acyltransferase, mitochondrial membrane | monolysocardiolipin (2-16:1, 3-16:1, 4-16:1) + phosphatidylcholine (1-18:0, 2-18:1) <=> cardiolipin (1-18:1, 2-16:1, 3-16:1, 4-16:1) + 1-acylglycerophosphocholine (18:0) | mitochondrial membrane | 2.3.1.23 | TAZ1 | 22345606
r_2635: MLCL (2-16:1, 3-16:1, 4-16:1):PC (1-18:1, 2-18:1) acyltransferase, mitochondrial membrane | monolysocardiolipin (2-16:1, 3-16:1, 4-16:1) + phosphatidylcholine (1-18:1, 2-18:1) <=> cardiolipin (1-18:1, 2-16:1, 3-16:1, 4-16:1) + 1-acylglycerophosphocholine (18:1) | mitochondrial membrane | 2.3.1.23 | TAZ1 | 22345606
r_2765: MLCL (1-18:1, 2-16:1, 4-16:1):PC (1-16:1, 2-16:1) acyltransferase, mitochondrial membrane | monolysocardiolipin (1-18:1, 2-16:1, 4-16:1) + phosphatidylcholine (1-16:1, 2-16:1) <=> cardiolipin (1-18:1, 2-16:1, 3-16:1, 4-16:1) + 1-acylglycerophosphocholine (16:1) | mitochondrial membrane | 2.3.1.23 | TAZ1 | 22345606
r_2766: MLCL (1-18:1, 2-16:1, 4-16:1):PC (1-18:0, 2-16:1) acyltransferase, mitochondrial membrane | monolysocardiolipin (1-18:1, 2-16:1, 4-16:1) + phosphatidylcholine (1-18:0, 2-16:1) <=> cardiolipin (1-18:1, 2-16:1, 3-16:1, 4-16:1) + 1-acylglycerophosphocholine (18:0) | mitochondrial membrane | 2.3.1.23 | TAZ1 | 22345606
r_2767: MLCL (1-18:1, 2-16:1, 4-16:1):PC (1-18:1, 2-16:1) acyltransferase, mitochondrial membrane | monolysocardiolipin (1-18:1, 2-16:1, 4-16:1) + phosphatidylcholine (1-18:1, 2-16:1) <=> cardiolipin (1-18:1, 2-16:1, 3-16:1, 4-16:1) + 1-acylglycerophosphocholine (18:1) | mitochondrial membrane | 2.3.1.23 | TAZ1 | 22345606
r_2627: MLCL (2-16:1, 3-16:0, 4-16:1):PC (1-18:1, 2-18:1) acyltransferase, mitochondrial membrane | monolysocardiolipin (2-16:1, 3-16:0, 4-16:1) + phosphatidylcholine (1-18:1, 2-18:1) <=> cardiolipin (1-18:1, 2-16:1, 3-16:0, 4-16:1) + 1-acylglycerophosphocholine (18:1) | mitochondrial membrane | 2.3.1.23 | TAZ1 | 22345606
r_2624: MLCL (2-16:1, 3-16:0, 4-16:1):PC (1-16:0, 2-18:1) acyltransferase, mitochondrial membrane | monolysocardiolipin (2-16:1, 3-16:0, 4-16:1) + phosphatidylcholine (1-16:0, 2-18:1) <=> cardiolipin (1-18:1, 2-16:1, 3-16:0, 4-16:1) + 1-acylglycerophosphocholine (16:0) | mitochondrial membrane | 2.3.1.23 | TAZ1 | 22345606
r_2625: MLCL (2-16:1, 3-16:0, 4-16:1):PC (1-16:1, 2-18:1) acyltransferase, mitochondrial membrane | monolysocardiolipin (2-16:1, 3-16:0, 4-16:1) + phosphatidylcholine (1-16:1, 2-18:1) <=> cardiolipin (1-18:1, 2-16:1, 3-16:0, 4-16:1) + 1-acylglycerophosphocholine (16:1) | mitochondrial membrane | 2.3.1.23 | TAZ1 | 22345606
r_2637: MLCL (2-16:1, 3-18:0, 4-16:1):PC (1-16:1, 2-16:1) acyltransferase, mitochondrial membrane | monolysocardiolipin (2-16:1, 3-18:0, 4-16:1) + phosphatidylcholine (1-16:1, 2-16:1) <=> cardiolipin (1-16:1, 2-16:1, 3-18:0, 4-16:1) + 1-acylglycerophosphocholine (16:1) | mitochondrial membrane | 2.3.1.23 | TAZ1 | 22345606
r_2606: CL (1-16:1, 2-16:1, 3-18:0, 4-16:1) phospholipase (3-position), mitochondrial membrane | H2O + cardiolipin (1-16:1, 2-16:1, 3-18:0, 4-16:1) => H+ + stearate + monolysocardiolipin (1-16:1, 2-16:1, 4-16:1) | mitochondrial membrane | 3.5.1.- | CLD1 | 22345606
r_2736: MLCL (1-16:1, 2-16:1, 4-16:1):PC (1-16:0, 2-18:1) acyltransferase, mitochondrial membrane | monolysocardiolipin (1-16:1, 2-16:1, 4-16:1) + phosphatidylcholine (1-16:0, 2-18:1) <=> cardiolipin (1-16:1, 2-16:1, 3-18:1, 4-16:1) + 1-acylglycerophosphocholine (16:0) | mitochondrial membrane | 2.3.1.23 | TAZ1 | 22345606
r_2644: MLCL (2-16:1, 3-18:1, 4-16:1):PC (1-16:0, 2-16:1) acyltransferase, mitochondrial membrane | monolysocardiolipin (2-16:1, 3-18:1, 4-16:1) + phosphatidylcholine (1-16:0, 2-16:1) <=> cardiolipin (1-16:1, 2-16:1, 3-18:1, 4-16:1) + 1-acylglycerophosphocholine (16:0) | mitochondrial membrane | 2.3.1.23 | TAZ1 | 22345606
r_2645: MLCL (2-16:1, 3-18:1, 4-16:1):PC (1-16:1, 2-16:1) acyltransferase, mitochondrial membrane | monolysocardiolipin (2-16:1, 3-18:1, 4-16:1) + phosphatidylcholine (1-16:1, 2-16:1) <=> cardiolipin (1-16:1, 2-16:1, 3-18:1, 4-16:1) + 1-acylglycerophosphocholine (16:1) | mitochondrial membrane | 2.3.1.23 | TAZ1 | 22345606
r_2646: MLCL (2-16:1, 3-18:1, 4-16:1):PC (1-18:0, 2-16:1) acyltransferase, mitochondrial membrane | monolysocardiolipin (2-16:1, 3-18:1, 4-16:1) + phosphatidylcholine (1-18:0, 2-16:1) <=> cardiolipin (1-16:1, 2-16:1, 3-18:1, 4-16:1) + 1-acylglycerophosphocholine (18:0) | mitochondrial membrane | 2.3.1.23 | TAZ1 | 22345606
r_2647: MLCL (2-16:1, 3-18:1, 4-16:1):PC (1-18:1, 2-16:1) acyltransferase, mitochondrial membrane | monolysocardiolipin (2-16:1, 3-18:1, 4-16:1) + phosphatidylcholine (1-18:1, 2-16:1) <=> cardiolipin (1-16:1, 2-16:1, 3-18:1, 4-16:1) + 1-acylglycerophosphocholine (18:1) | mitochondrial membrane | 2.3.1.23 | TAZ1 | 22345606
r_2737: MLCL (1-16:1, 2-16:1, 4-16:1):PC (1-16:1, 2-18:1) acyltransferase, mitochondrial membrane | monolysocardiolipin (1-16:1, 2-16:1, 4-16:1) + phosphatidylcholine (1-16:1, 2-18:1) <=> cardiolipin (1-16:1, 2-16:1, 3-18:1, 4-16:1) + 1-acylglycerophosphocholine (16:1) | mitochondrial membrane | 2.3.1.23 | TAZ1 | 22345606
r_2738: MLCL (1-16:1, 2-16:1, 4-16:1):PC (1-18:0, 2-18:1) acyltransferase, mitochondrial membrane | monolysocardiolipin (1-16:1, 2-16:1, 4-16:1) + phosphatidylcholine (1-18:0, 2-18:1) <=> cardiolipin (1-16:1, 2-16:1, 3-18:1, 4-16:1) + 1-acylglycerophosphocholine (18:0) | mitochondrial membrane | 2.3.1.23 | TAZ1 | 22345606
r_2739: MLCL (1-16:1, 2-16:1, 4-16:1):PC (1-18:1, 2-18:1) acyltransferase, mitochondrial membrane | monolysocardiolipin (1-16:1, 2-16:1, 4-16:1) + phosphatidylcholine (1-18:1, 2-18:1) <=> cardiolipin (1-16:1, 2-16:1, 3-18:1, 4-16:1) + 1-acylglycerophosphocholine (18:1) | mitochondrial membrane | 2.3.1.23 | TAZ1 | 22345606
r_2639: MLCL (2-16:1, 3-18:0, 4-16:1):PC (1-18:1, 2-16:1) acyltransferase, mitochondrial membrane | monolysocardiolipin (2-16:1, 3-18:0, 4-16:1) + phosphatidylcholine (1-18:1, 2-16:1) <=> cardiolipin (1-16:1, 2-16:1, 3-18:0, 4-16:1) + 1-acylglycerophosphocholine (18:1) | mitochondrial membrane | 2.3.1.23 | TAZ1 | 22345606
r_2636: MLCL (2-16:1, 3-18:0, 4-16:1):PC (1-16:0, 2-16:1) acyltransferase, mitochondrial membrane | monolysocardiolipin (2-16:1, 3-18:0, 4-16:1) + phosphatidylcholine (1-16:0, 2-16:1) <=> cardiolipin (1-16:1, 2-16:1, 3-18:0, 4-16:1) + 1-acylglycerophosphocholine (16:0) | mitochondrial membrane | 2.3.1.23 | TAZ1 | 22345606
r_2638: MLCL (2-16:1, 3-18:0, 4-16:1):PC (1-18:0, 2-16:1) acyltransferase, mitochondrial membrane | monolysocardiolipin (2-16:1, 3-18:0, 4-16:1) + phosphatidylcholine (1-18:0, 2-16:1) <=> cardiolipin (1-16:1, 2-16:1, 3-18:0, 4-16:1) + 1-acylglycerophosphocholine (18:0) | mitochondrial membrane | 2.3.1.23 | TAZ1 | 22345606
r_2642: MLCL (2-16:1, 3-18:0, 4-16:1):PC (1-18:0, 2-18:1) acyltransferase, mitochondrial membrane | monolysocardiolipin (2-16:1, 3-18:0, 4-16:1) + phosphatidylcholine (1-18:0, 2-18:1) <=> cardiolipin (1-18:1, 2-16:1, 3-18:0, 4-16:1) + 1-acylglycerophosphocholine (18:0) | mitochondrial membrane | 2.3.1.23 | TAZ1 | 22345606
r_2612: CL (1-18:1, 2-16:1, 3-18:0, 4-16:1) phospholipase (3-position), mitochondrial membrane | H2O + cardiolipin (1-18:1, 2-16:1, 3-18:0, 4-16:1) => H+ + stearate + monolysocardiolipin (1-18:1, 2-16:1, 4-16:1) | mitochondrial membrane | 3.5.1.- | CLD1 | 22345606
r_2768: MLCL (1-18:1, 2-16:1, 4-16:1):PC (1-16:0, 2-18:1) acyltransferase, mitochondrial membrane | monolysocardiolipin (1-18:1, 2-16:1, 4-16:1) + phosphatidylcholine (1-16:0, 2-18:1) <=> cardiolipin (1-18:1, 2-16:1, 3-18:1, 4-16:1) + 1-acylglycerophosphocholine (16:0) | mitochondrial membrane | 2.3.1.23 | TAZ1 | 22345606
r_2648: MLCL (2-16:1, 3-18:1, 4-16:1):PC (1-16:0, 2-18:1) acyltransferase, mitochondrial membrane | monolysocardiolipin (2-16:1, 3-18:1, 4-16:1) + phosphatidylcholine (1-16:0, 2-18:1) <=> cardiolipin (1-18:1, 2-16:1, 3-18:1, 4-16:1) + 1-acylglycerophosphocholine (16:0) | mitochondrial membrane | 2.3.1.23 | TAZ1 | 22345606
r_2649: MLCL (2-16:1, 3-18:1, 4-16:1):PC (1-16:1, 2-18:1) acyltransferase, mitochondrial membrane | monolysocardiolipin (2-16:1, 3-18:1, 4-16:1) + phosphatidylcholine (1-16:1, 2-18:1) <=> cardiolipin (1-18:1, 2-16:1, 3-18:1, 4-16:1) + 1-acylglycerophosphocholine (16:1) | mitochondrial membrane | 2.3.1.23 | TAZ1 | 22345606
r_2650: MLCL (2-16:1, 3-18:1, 4-16:1):PC (1-18:0, 2-18:1) acyltransferase, mitochondrial membrane | monolysocardiolipin (2-16:1, 3-18:1, 4-16:1) + phosphatidylcholine (1-18:0, 2-18:1) <=> cardiolipin (1-18:1, 2-16:1, 3-18:1, 4-16:1) + 1-acylglycerophosphocholine (18:0) | mitochondrial membrane | 2.3.1.23 | TAZ1 | 22345606
r_2651: MLCL (2-16:1, 3-18:1, 4-16:1):PC (1-18:1, 2-18:1) acyltransferase, mitochondrial membrane | monolysocardiolipin (2-16:1, 3-18:1, 4-16:1) + phosphatidylcholine (1-18:1, 2-18:1) <=> cardiolipin (1-18:1, 2-16:1, 3-18:1, 4-16:1) + 1-acylglycerophosphocholine (18:1) | mitochondrial membrane | 2.3.1.23 | TAZ1 | 22345606
r_2769: MLCL (1-18:1, 2-16:1, 4-16:1):PC (1-16:1, 2-18:1) acyltransferase, mitochondrial membrane | monolysocardiolipin (1-18:1, 2-16:1, 4-16:1) + phosphatidylcholine (1-16:1, 2-18:1) <=> cardiolipin (1-18:1, 2-16:1, 3-18:1, 4-16:1) + 1-acylglycerophosphocholine (16:1) | mitochondrial membrane | 2.3.1.23 | TAZ1 | 22345606
r_2770: MLCL (1-18:1, 2-16:1, 4-16:1):PC (1-18:0, 2-18:1) acyltransferase, mitochondrial membrane | monolysocardiolipin (1-18:1, 2-16:1, 4-16:1) + phosphatidylcholine (1-18:0, 2-18:1) <=> cardiolipin (1-18:1, 2-16:1, 3-18:1, 4-16:1) + 1-acylglycerophosphocholine (18:0) | mitochondrial membrane | 2.3.1.23 | TAZ1 | 22345606
r_2771: MLCL (1-18:1, 2-16:1, 4-16:1):PC (1-18:1, 2-18:1) acyltransferase, mitochondrial membrane | monolysocardiolipin (1-18:1, 2-16:1, 4-16:1) + phosphatidylcholine (1-18:1, 2-18:1) <=> cardiolipin (1-18:1, 2-16:1, 3-18:1, 4-16:1) + 1-acylglycerophosphocholine (18:1) | mitochondrial membrane | 2.3.1.23 | TAZ1 | 22345606
r_2643: MLCL (2-16:1, 3-18:0, 4-16:1):PC (1-18:1, 2-18:1) acyltransferase, mitochondrial membrane | monolysocardiolipin (2-16:1, 3-18:0, 4-16:1) + phosphatidylcholine (1-18:1, 2-18:1) <=> cardiolipin (1-18:1, 2-16:1, 3-18:0, 4-16:1) + 1-acylglycerophosphocholine (18:1) | mitochondrial membrane | 2.3.1.23 | TAZ1 | 22345606
r_2640: MLCL (2-16:1, 3-18:0, 4-16:1):PC (1-16:0, 2-18:1) acyltransferase, mitochondrial membrane | monolysocardiolipin (2-16:1, 3-18:0, 4-16:1) + phosphatidylcholine (1-16:0, 2-18:1) <=> cardiolipin (1-18:1, 2-16:1, 3-18:0, 4-16:1) + 1-acylglycerophosphocholine (16:0) | mitochondrial membrane | 2.3.1.23 | TAZ1 | 22345606
r_2641: MLCL (2-16:1, 3-18:0, 4-16:1):PC (1-16:1, 2-18:1) acyltransferase, mitochondrial membrane | monolysocardiolipin (2-16:1, 3-18:0, 4-16:1) + phosphatidylcholine (1-16:1, 2-18:1) <=> cardiolipin (1-18:1, 2-16:1, 3-18:0, 4-16:1) + 1-acylglycerophosphocholine (16:1) | mitochondrial membrane | 2.3.1.23 | TAZ1 | 22345606
r_2653: MLCL (2-16:1, 3-16:0, 4-18:1):PC (1-16:1, 2-16:1) acyltransferase, mitochondrial membrane | monolysocardiolipin (2-16:1, 3-16:0, 4-18:1) + phosphatidylcholine (1-16:1, 2-16:1) <=> cardiolipin (1-16:1, 2-16:1, 3-16:0, 4-18:1) + 1-acylglycerophosphocholine (16:1) | mitochondrial membrane | 2.3.1.23 | TAZ1 | 22345606
r_2607: CL (1-16:1, 2-16:1, 3-16:0, 4-18:1) phospholipase (3-position), mitochondrial membrane | H2O + cardiolipin (1-16:1, 2-16:1, 3-16:0, 4-18:1) => H+ + palmitate + monolysocardiolipin (1-16:1, 2-16:1, 4-18:1) | mitochondrial membrane | 3.5.1.- | CLD1 | 22345606
r_2740: MLCL (1-16:1, 2-16:1, 4-18:1):PC (1-16:0, 2-16:1) acyltransferase, mitochondrial membrane | monolysocardiolipin (1-16:1, 2-16:1, 4-18:1) + phosphatidylcholine (1-16:0, 2-16:1) <=> cardiolipin (1-16:1, 2-16:1, 3-16:1, 4-18:1) + 1-acylglycerophosphocholine (16:0) | mitochondrial membrane | 2.3.1.23 | TAZ1 | 22345606
r_2660: MLCL (2-16:1, 3-16:1, 4-18:1):PC (1-16:0, 2-16:1) acyltransferase, mitochondrial membrane | monolysocardiolipin (2-16:1, 3-16:1, 4-18:1) + phosphatidylcholine (1-16:0, 2-16:1) <=> cardiolipin (1-16:1, 2-16:1, 3-16:1, 4-18:1) + 1-acylglycerophosphocholine (16:0) | mitochondrial membrane | 2.3.1.23 | TAZ1 | 22345606
r_2661: MLCL (2-16:1, 3-16:1, 4-18:1):PC (1-16:1, 2-16:1) acyltransferase, mitochondrial membrane | monolysocardiolipin (2-16:1, 3-16:1, 4-18:1) + phosphatidylcholine (1-16:1, 2-16:1) <=> cardiolipin (1-16:1, 2-16:1, 3-16:1, 4-18:1) + 1-acylglycerophosphocholine (16:1) | mitochondrial membrane | 2.3.1.23 | TAZ1 | 22345606
r_2662: MLCL (2-16:1, 3-16:1, 4-18:1):PC (1-18:0, 2-16:1) acyltransferase, mitochondrial membrane | monolysocardiolipin (2-16:1, 3-16:1, 4-18:1) + phosphatidylcholine (1-18:0, 2-16:1) <=> cardiolipin (1-16:1, 2-16:1, 3-16:1, 4-18:1) + 1-acylglycerophosphocholine (18:0) | mitochondrial membrane | 2.3.1.23 | TAZ1 | 22345606
r_2663: MLCL (2-16:1, 3-16:1, 4-18:1):PC (1-18:1, 2-16:1) acyltransferase, mitochondrial membrane | monolysocardiolipin (2-16:1, 3-16:1, 4-18:1) + phosphatidylcholine (1-18:1, 2-16:1) <=> cardiolipin (1-16:1, 2-16:1, 3-16:1, 4-18:1) + 1-acylglycerophosphocholine (18:1) | mitochondrial membrane | 2.3.1.23 | TAZ1 | 22345606
r_2741: MLCL (1-16:1, 2-16:1, 4-18:1):PC (1-16:1, 2-16:1) acyltransferase, mitochondrial membrane | monolysocardiolipin (1-16:1, 2-16:1, 4-18:1) + phosphatidylcholine (1-16:1, 2-16:1) <=> cardiolipin (1-16:1, 2-16:1, 3-16:1, 4-18:1) + 1-acylglycerophosphocholine (16:1) | mitochondrial membrane | 2.3.1.23 | TAZ1 | 22345606
r_2742: MLCL (1-16:1, 2-16:1, 4-18:1):PC (1-18:0, 2-16:1) acyltransferase, mitochondrial membrane | monolysocardiolipin (1-16:1, 2-16:1, 4-18:1) + phosphatidylcholine (1-18:0, 2-16:1) <=> cardiolipin (1-16:1, 2-16:1, 3-16:1, 4-18:1) + 1-acylglycerophosphocholine (18:0) | mitochondrial membrane | 2.3.1.23 | TAZ1 | 22345606
r_2743: MLCL (1-16:1, 2-16:1, 4-18:1):PC (1-18:1, 2-16:1) acyltransferase, mitochondrial membrane | monolysocardiolipin (1-16:1, 2-16:1, 4-18:1) + phosphatidylcholine (1-18:1, 2-16:1) <=> cardiolipin (1-16:1, 2-16:1, 3-16:1, 4-18:1) + 1-acylglycerophosphocholine (18:1) | mitochondrial membrane | 2.3.1.23 | TAZ1 | 22345606
r_2655: MLCL (2-16:1, 3-16:0, 4-18:1):PC (1-18:1, 2-16:1) acyltransferase, mitochondrial membrane | monolysocardiolipin (2-16:1, 3-16:0, 4-18:1) + phosphatidylcholine (1-18:1, 2-16:1) <=> cardiolipin (1-16:1, 2-16:1, 3-16:0, 4-18:1) + 1-acylglycerophosphocholine (18:1) | mitochondrial membrane | 2.3.1.23 | TAZ1 | 22345606
r_2652: MLCL (2-16:1, 3-16:0, 4-18:1):PC (1-16:0, 2-16:1) acyltransferase, mitochondrial membrane | monolysocardiolipin (2-16:1, 3-16:0, 4-18:1) + phosphatidylcholine (1-16:0, 2-16:1) <=> cardiolipin (1-16:1, 2-16:1, 3-16:0, 4-18:1) + 1-acylglycerophosphocholine (16:0) | mitochondrial membrane | 2.3.1.23 | TAZ1 | 22345606
r_2654: MLCL (2-16:1, 3-16:0, 4-18:1):PC (1-18:0, 2-16:1) acyltransferase, mitochondrial membrane | monolysocardiolipin (2-16:1, 3-16:0, 4-18:1) + phosphatidylcholine (1-18:0, 2-16:1) <=> cardiolipin (1-16:1, 2-16:1, 3-16:0, 4-18:1) + 1-acylglycerophosphocholine (18:0) | mitochondrial membrane | 2.3.1.23 | TAZ1 | 22345606
r_2658: MLCL (2-16:1, 3-16:0, 4-18:1):PC (1-18:0, 2-18:1) acyltransferase, mitochondrial membrane | monolysocardiolipin (2-16:1, 3-16:0, 4-18:1) + phosphatidylcholine (1-18:0, 2-18:1) <=> cardiolipin (1-18:1, 2-16:1, 3-16:0, 4-18:1) + 1-acylglycerophosphocholine (18:0) | mitochondrial membrane | 2.3.1.23 | TAZ1 | 22345606
r_2613: CL (1-18:1, 2-16:1, 3-16:0, 4-18:1) phospholipase (3-position), mitochondrial membrane | H2O + cardiolipin (1-18:1, 2-16:1, 3-16:0, 4-18:1) => H+ + palmitate + monolysocardiolipin (1-18:1, 2-16:1, 4-18:1) | mitochondrial membrane | 3.5.1.- | CLD1 | 22345606
r_2772: MLCL (1-18:1, 2-16:1, 4-18:1):PC (1-16:0, 2-16:1) acyltransferase, mitochondrial membrane | monolysocardiolipin (1-18:1, 2-16:1, 4-18:1) + phosphatidylcholine (1-16:0, 2-16:1) <=> cardiolipin (1-18:1, 2-16:1, 3-16:1, 4-18:1) + 1-acylglycerophosphocholine (16:0) | mitochondrial membrane | 2.3.1.23 | TAZ1 | 22345606
r_2664: MLCL (2-16:1, 3-16:1, 4-18:1):PC (1-16:0, 2-18:1) acyltransferase, mitochondrial membrane | monolysocardiolipin (2-16:1, 3-16:1, 4-18:1) + phosphatidylcholine (1-16:0, 2-18:1) <=> cardiolipin (1-18:1, 2-16:1, 3-16:1, 4-18:1) + 1-acylglycerophosphocholine (16:0) | mitochondrial membrane | 2.3.1.23 | TAZ1 | 22345606
r_2665: MLCL (2-16:1, 3-16:1, 4-18:1):PC (1-16:1, 2-18:1) acyltransferase, mitochondrial membrane | monolysocardiolipin (2-16:1, 3-16:1, 4-18:1) + phosphatidylcholine (1-16:1, 2-18:1) <=> cardiolipin (1-18:1, 2-16:1, 3-16:1, 4-18:1) + 1-acylglycerophosphocholine (16:1) | mitochondrial membrane | 2.3.1.23 | TAZ1 | 22345606
r_2666: MLCL (2-16:1, 3-16:1, 4-18:1):PC (1-18:0, 2-18:1) acyltransferase, mitochondrial membrane | monolysocardiolipin (2-16:1, 3-16:1, 4-18:1) + phosphatidylcholine (1-18:0, 2-18:1) <=> cardiolipin (1-18:1, 2-16:1, 3-16:1, 4-18:1) + 1-acylglycerophosphocholine (18:0) | mitochondrial membrane | 2.3.1.23 | TAZ1 | 22345606
r_2667: MLCL (2-16:1, 3-16:1, 4-18:1):PC (1-18:1, 2-18:1) acyltransferase, mitochondrial membrane | monolysocardiolipin (2-16:1, 3-16:1, 4-18:1) + phosphatidylcholine (1-18:1, 2-18:1) <=> cardiolipin (1-18:1, 2-16:1, 3-16:1, 4-18:1) + 1-acylglycerophosphocholine (18:1) | mitochondrial membrane | 2.3.1.23 | TAZ1 | 22345606
r_2773: MLCL (1-18:1, 2-16:1, 4-18:1):PC (1-16:1, 2-16:1) acyltransferase, mitochondrial membrane | monolysocardiolipin (1-18:1, 2-16:1, 4-18:1) + phosphatidylcholine (1-16:1, 2-16:1) <=> cardiolipin (1-18:1, 2-16:1, 3-16:1, 4-18:1) + 1-acylglycerophosphocholine (16:1) | mitochondrial membrane | 2.3.1.23 | TAZ1 | 22345606
r_2774: MLCL (1-18:1, 2-16:1, 4-18:1):PC (1-18:0, 2-16:1) acyltransferase, mitochondrial membrane | monolysocardiolipin (1-18:1, 2-16:1, 4-18:1) + phosphatidylcholine (1-18:0, 2-16:1) <=> cardiolipin (1-18:1, 2-16:1, 3-16:1, 4-18:1) + 1-acylglycerophosphocholine (18:0) | mitochondrial membrane | 2.3.1.23 | TAZ1 | 22345606
r_2775: MLCL (1-18:1, 2-16:1, 4-18:1):PC (1-18:1, 2-16:1) acyltransferase, mitochondrial membrane | monolysocardiolipin (1-18:1, 2-16:1, 4-18:1) + phosphatidylcholine (1-18:1, 2-16:1) <=> cardiolipin (1-18:1, 2-16:1, 3-16:1, 4-18:1) + 1-acylglycerophosphocholine (18:1) | mitochondrial membrane | 2.3.1.23 | TAZ1 | 22345606
r_2659: MLCL (2-16:1, 3-16:0, 4-18:1):PC (1-18:1, 2-18:1) acyltransferase, mitochondrial membrane | monolysocardiolipin (2-16:1, 3-16:0, 4-18:1) + phosphatidylcholine (1-18:1, 2-18:1) <=> cardiolipin (1-18:1, 2-16:1, 3-16:0, 4-18:1) + 1-acylglycerophosphocholine (18:1) | mitochondrial membrane | 2.3.1.23 | TAZ1 | 22345606
r_2656: MLCL (2-16:1, 3-16:0, 4-18:1):PC (1-16:0, 2-18:1) acyltransferase, mitochondrial membrane | monolysocardiolipin (2-16:1, 3-16:0, 4-18:1) + phosphatidylcholine (1-16:0, 2-18:1) <=> cardiolipin (1-18:1, 2-16:1, 3-16:0, 4-18:1) + 1-acylglycerophosphocholine (16:0) | mitochondrial membrane | 2.3.1.23 | TAZ1 | 22345606
r_2657: MLCL (2-16:1, 3-16:0, 4-18:1):PC (1-16:1, 2-18:1) acyltransferase, mitochondrial membrane | monolysocardiolipin (2-16:1, 3-16:0, 4-18:1) + phosphatidylcholine (1-16:1, 2-18:1) <=> cardiolipin (1-18:1, 2-16:1, 3-16:0, 4-18:1) + 1-acylglycerophosphocholine (16:1) | mitochondrial membrane | 2.3.1.23 | TAZ1 | 22345606
r_2669: MLCL (2-18:1, 3-16:0, 4-16:1):PC (1-16:1, 2-16:1) acyltransferase, mitochondrial membrane | monolysocardiolipin (2-18:1, 3-16:0, 4-16:1) + phosphatidylcholine (1-16:1, 2-16:1) <=> cardiolipin (1-16:1, 2-18:1, 3-16:0, 4-16:1) + 1-acylglycerophosphocholine (16:1) | mitochondrial membrane | 2.3.1.23 | TAZ1 | 22345606
r_2617: CL (1-16:1, 2-18:1, 3-16:0, 4-16:1) phospholipase (3-position), mitochondrial membrane | H2O + cardiolipin (1-16:1, 2-18:1, 3-16:0, 4-16:1) => H+ + palmitate + monolysocardiolipin (1-16:1, 2-18:1, 4-16:1) | mitochondrial membrane | 3.5.1.- | CLD1 | 22345606
r_2796: MLCL (1-16:1, 2-18:1, 4-16:1):PC (1-16:0, 2-16:1) acyltransferase, mitochondrial membrane | monolysocardiolipin (1-16:1, 2-18:1, 4-16:1) + phosphatidylcholine (1-16:0, 2-16:1) <=> cardiolipin (1-16:1, 2-18:1, 3-16:1, 4-16:1) + 1-acylglycerophosphocholine (16:0) | mitochondrial membrane | 2.3.1.23 | TAZ1 | 22345606
r_2676: MLCL (2-18:1, 3-16:1, 4-16:1):PC (1-16:0, 2-16:1) acyltransferase, mitochondrial membrane | monolysocardiolipin (2-18:1, 3-16:1, 4-16:1) + phosphatidylcholine (1-16:0, 2-16:1) <=> cardiolipin (1-16:1, 2-18:1, 3-16:1, 4-16:1) + 1-acylglycerophosphocholine (16:0) | mitochondrial membrane | 2.3.1.23 | TAZ1 | 22345606
r_2677: MLCL (2-18:1, 3-16:1, 4-16:1):PC (1-16:1, 2-16:1) acyltransferase, mitochondrial membrane | monolysocardiolipin (2-18:1, 3-16:1, 4-16:1) + phosphatidylcholine (1-16:1, 2-16:1) <=> cardiolipin (1-16:1, 2-18:1, 3-16:1, 4-16:1) + 1-acylglycerophosphocholine (16:1) | mitochondrial membrane | 2.3.1.23 | TAZ1 | 22345606
r_2678: MLCL (2-18:1, 3-16:1, 4-16:1):PC (1-18:0, 2-16:1) acyltransferase, mitochondrial membrane | monolysocardiolipin (2-18:1, 3-16:1, 4-16:1) + phosphatidylcholine (1-18:0, 2-16:1) <=> cardiolipin (1-16:1, 2-18:1, 3-16:1, 4-16:1) + 1-acylglycerophosphocholine (18:0) | mitochondrial membrane | 2.3.1.23 | TAZ1 | 22345606
r_2679: MLCL (2-18:1, 3-16:1, 4-16:1):PC (1-18:1, 2-16:1) acyltransferase, mitochondrial membrane | monolysocardiolipin (2-18:1, 3-16:1, 4-16:1) + phosphatidylcholine (1-18:1, 2-16:1) <=> cardiolipin (1-16:1, 2-18:1, 3-16:1, 4-16:1) + 1-acylglycerophosphocholine (18:1) | mitochondrial membrane | 2.3.1.23 | TAZ1 | 22345606
r_2797: MLCL (1-16:1, 2-18:1, 4-16:1):PC (1-16:1, 2-16:1) acyltransferase, mitochondrial membrane | monolysocardiolipin (1-16:1, 2-18:1, 4-16:1) + phosphatidylcholine (1-16:1, 2-16:1) <=> cardiolipin (1-16:1, 2-18:1, 3-16:1, 4-16:1) + 1-acylglycerophosphocholine (16:1) | mitochondrial membrane | 2.3.1.23 | TAZ1 | 22345606
r_2798: MLCL (1-16:1, 2-18:1, 4-16:1):PC (1-18:0, 2-16:1) acyltransferase, mitochondrial membrane | monolysocardiolipin (1-16:1, 2-18:1, 4-16:1) + phosphatidylcholine (1-18:0, 2-16:1) <=> cardiolipin (1-16:1, 2-18:1, 3-16:1, 4-16:1) + 1-acylglycerophosphocholine (18:0) | mitochondrial membrane | 2.3.1.23 | TAZ1 | 22345606
r_2799: MLCL (1-16:1, 2-18:1, 4-16:1):PC (1-18:1, 2-16:1) acyltransferase, mitochondrial membrane | monolysocardiolipin (1-16:1, 2-18:1, 4-16:1) + phosphatidylcholine (1-18:1, 2-16:1) <=> cardiolipin (1-16:1, 2-18:1, 3-16:1, 4-16:1) + 1-acylglycerophosphocholine (18:1) | mitochondrial membrane | 2.3.1.23 | TAZ1 | 22345606
r_2671: MLCL (2-18:1, 3-16:0, 4-16:1):PC (1-18:1, 2-16:1) acyltransferase, mitochondrial membrane | monolysocardiolipin (2-18:1, 3-16:0, 4-16:1) + phosphatidylcholine (1-18:1, 2-16:1) <=> cardiolipin (1-16:1, 2-18:1, 3-16:0, 4-16:1) + 1-acylglycerophosphocholine (18:1) | mitochondrial membrane | 2.3.1.23 | TAZ1 | 22345606